MNXR159904: O antigen group O:35 flippase

Reaction: Periplasmic O antigen group O:35 repeat unit on undecaprenyl diphosphate carrier [side 1] = Periplasmic O antigen group O:35 repeat unit on undecaprenyl diphosphate carrier [side 2]
Mass and charge balanced. Transport between compartments.

The same reaction in each source database:
- BiGG OA35F (O antigen group O:35 flippase): Periplasmic O antigen group O:35 repeat unit on undecaprenyl diphosphate carrier [periplasm] = Periplasmic O antigen group O:35 repeat unit on undecaprenyl diphosphate carrier [cytosol]
